Kif7 (MGI:MGI:1098239)
GO-CAM causal activity model. Organism: Mus musculus.

Annotated activities:
- Kif7 acts causally upstream of or within aorta development [PMID 25807483]
- Kif7 acts causally upstream of or within coronary vasculature development [PMID 25807483]
- Kif7 acts causally upstream of or within cardiac septum development [PMID 25807483]